CD79B (CD79b molecule)
Homo sapiens, PhosphoSitePlus regulatory sites

Protein type: Membrane protein, integral; Receptor, misc.
UniProt: P40259

Modified sites with a known effect (2):
- Y196 phosphorylation: GMEEDHTyEGLDIDQ | function: phosphorylation | process: signaling pathway regulation | note: inhibits DOCK8 phosphorylation, regulates BCR signaling | PMID 37467575
- K219 ubiquitylation: TLRTGEVkWSVGEHP | function: intracellular localization | note: in cytoplasm | PMID 32127472
